# Ganglioside GalNAcGal(Fuc)-GA1(d20:0)

SwissLipids class SLM:000758368.
Synonyms: N-acetyl-beta-D-galactosaminyl-(1->3)-alpha-D-galactosyl-(1->3)-[alpha-L-fucosyl-(1->2)]-beta-D-galactosyl-(1->3)-N-acetyl-beta-D-galactosaminyl-(1->4)-beta-D-galactosyl-(1->4)-beta-D-glucosyl-(1<->1')-ceramide(d20:0)
Parent class: N-acetyl-beta-D-galactosaminyl-(1->3)-alpha-D-galactosyl-(1->3)-[alpha-L-fucosyl-(1->2)]-beta-D-galactosyl-(1->3)-N-acetyl-beta-D-galactosaminyl-(1->4)-beta-D-galactosyl-(1->4)-beta-D-glucosyl-(11')-ceramide
Formula: C67H118N3O37R
SMILES: O[C@H]1[C@H](O[C@@H](O[C@@H]2[C@H]([C@H](O[C@@H]3[C@H](O)[C@H]([C@H](O[C@@H]4[C@H](O[C@@H](OC[C@@H]([C@@H](CCCCCCCCCCCCCCCCC)O)NC(=O)*)[C@@H]([C@H]4O)O)CO)O[C@@H]3CO)O)O[C@H](CO)[C@@H]2O)NC(C)=O)[C@@H]([C@H]1O[C@H]5O[C@@H]([C@@H]([C@@H]([C@H]5O)O[C@H]6[C@@H]([C@H]([C@@H](O)[C@H](O6)CO)O)NC(C)=O)O)CO)O[C@@H]7O[C@H]([C@H]([C@H]([C@@H]7O)O)O)C)CO
ChEBI: CHEBI:142151
Lipid structures in the class: 85